# salicylate biosynthesis isochorismate synthase (Salicylate biosynthesis isochorismate synthase PchA, pchA, UniProt A0A0B6RMM2)

Organism: not recorded
EC: 5.4.4.2

## Reactions catalysed
Chorismate => Isochorismate